long-chain fatty acid activation
Source: HumanCyc, through Pathway Commons. Organism: Homo sapiens.
Genes (5): ACSBG1, ACSBG2, ACSL1, ACSL3, SLC27A2
Small molecules (4): adenosine 5'-monophosphate(2-); coenzyme A(4-); long-chain fatty acid; long-chain fatty acyl-CoA
These relations were computed from reaction records, so a cited paper may support only one of the underlying steps.

Relations between its molecules:
long-chain fatty acid is consumed under control of ACSBG1, ACSBG2, ACSL3, SLC27A2; ACSL1 [PMID 10548543].
coenzyme A(4-) is consumed under control of ACSBG1 [PMID 10954726, 12975357, 16371355]; ACSBG2 [PMID 10954726, 12975357, 16371355, 16868315, 17762044]; ACSL1 [PMID 1531127, 7061494, 9784915, 10479480, 10548543, 10675551 and 8 more]; ACSL3 [PMID 1531127, 9784915, 10479480, 10548543, 10675551, 11060359 and 9 more]; SLC27A2 [PMID 9784915, 10198260, 10479480, 10675551, 10749848, 11060359 and 10 more].
long-chain fatty acid is used to produce adenosine 5'-monophosphate(2-), long-chain fatty acyl-CoA.
coenzyme A(4-) is used to produce long-chain fatty acyl-CoA; adenosine 5'-monophosphate(2-) [PMID 3705620, 5862532, 7061490, 7061494, 10198260, 10434065 and 28 more].
Each of ACSBG1, ACSBG2 controls production of long-chain fatty acyl-CoA; adenosine 5'-monophosphate(2-) [PMID 10954726, 12975357, 16371355].
ACSL1 controls production of long-chain fatty acyl-CoA [PMID 10548543]; adenosine 5'-monophosphate(2-) [PMID 7061494, 10548543, 17379924, 17681178, 18024425, 20480548].
ACSL3 controls production of long-chain fatty acyl-CoA; adenosine 5'-monophosphate(2-) [PMID 10548543, 11889465, 12525535, 17379924, 17681178, 18003621 and 1 more].
SLC27A2 controls production of long-chain fatty acyl-CoA; adenosine 5'-monophosphate(2-) [PMID 10198260, 10479480, 10749848, 11980911, 21683154, 27892461].
long-chain fatty acid reacts with coenzyme A(4-).